vha-3 (WB:WBGene00006912)
GO-CAM causal activity model. Organism: Caenorhabditis elegans.

Other statements:
- vha-3 (part of vacuolar proton-transporting V-type ATPase, V0 domain) [author statement without traceable support: PMID 9712884]